CNNM3: innate immunity interactions
Curated in InnateDB. Organism: Homo sapiens.

ADRB2 physically associates with CNNM3 (physical association). affinity chromatography technology, epithelial cell, embryonic kidney cell line, PMID 23798571